Equation: 9,9'-di-cis-zeta-carotene + 2 a quinone = 7,7',9,9'-tetra-cis-lycopene + 2 a quinol
Left side:
- 9,9'-di-cis-zeta-carotene [9,9'-di-cis-ζ-carotene]: CHEBI:48716; formula C40H60, charge 0; SMILES CC(C)=CCC/C(C)=C/CC/C(C)=C\C=C\C(C)=C\C=C\C=C(C)\C=C\C=C(\C)CC/C=C(\C)CCC=C(C)C
- 2 x a quinone [1,4-benzoquinones]: CHEBI:132124; formula C6O2R4, charge 0; SMILES [1*]C1=C([2*])C(=O)C([3*])=C([4*])C1=O
Right side:
- 7,7',9,9'-tetra-cis-lycopene: CHEBI:62466; formula C40H56, charge 0; SMILES CC(C)=CCC/C(C)=C/C=C\C(C)=C/C=C/C(C)=C/C=C/C=C(C)/C=C/C=C(C)\C=C/C=C(\C)CCC=C(C)C
- 2 x a quinol [hydroquinones]: CHEBI:24646; formula C6H2O2R4, charge 0; SMILES [1*]c1c([2*])c(O)c([3*])c([4*])c1O
Reaction SMILES (left to right): CC(C)=CCC/C(C)=C/CC/C(C)=C\C=C\C(C)=C\C=C\C=C(C)\C=C\C=C(\C)CC/C=C(\C)CCC=C(C)C.[1*]C1=C([2*])C(=O)C([3*])=C([4*])C1=O.[1*]C1=C([2*])C(=O)C([3*])=C([4*])C1=O>>CC(C)=CCC/C(C)=C/C=C\C(C)=C/C=C/C(C)=C/C=C/C=C(C)/C=C/C=C(C)\C=C/C=C(\C)CCC=C(C)C.[1*]C1=C(O)C([4*])=C([3*])C(O)=C1[2*].[1*]C1=C(O)C([4*])=C([3*])C(O)=C1[2*]
Status: approved, chemically balanced.

Enzymes curated in Swiss-Prot (10 proteins, 10 organisms):
- Arabidopsis thaliana (Mouse-ear cress): ZDS1 (Q38893; experimental; PMID:9914519)
- Capsicum annuum (Capsicum pepper): ZDS (Q9SMJ3; experimental; PMID:10491195, PMID:15503129)
- Narcissus pseudonarcissus (Daffodil): ZDS1 (O49901)
- Nostoc sp. (strain PCC 7120 / SAG 25.82 / UTEX 2576): crtQ (Q9R6X4)
- Oncidium hybrid cultivar (Orchid): ZDS (C3VEQ0)
- Solanum lycopersicum (Tomato) (Lycopersicon esculentum): ZDS (Q9SE20)
- Synechococcus elongatus (strain ATCC 33912 / PCC 7942 / FACHB-805) (Anacystis nidulans R2): zds (Q31N27)
- Synechocystis sp. (strain ATCC 27184 / PCC 6803 / Kazusa): crtQ (P74306)
- Tagetes erecta (African marigold): (Q9FV46)
- Zea mays (Maize): ZDS1 (Q9ZTP4)

Literature: PMID:8617254, PMID:15503129

Enzyme classification: EC 1.3.5.6, 9,9'-di-cis-zeta-carotene desaturase
Gene Ontology function: GO:0016719 9,9'-di-cis-zeta-carotene desaturase activity
Cross-references: KEGG R07511; MetaCyc RXN-12242
Comment: Multi-step reaction: RHEA:30959 and RHEA:30963
Rhea entry RHEA:30955.
